Pathway figure: Contribution of If to sinoatrial (SA) node action potentials and        autonomic modulation of heart rate
Paper: Biological pacing by gene and cell therapy. G.J.J. Boink, et al. Neth Heart J. 2007 Sep;15(9):318-322. PMC2442912, F1

Caption: The contribution of If to sinoatrial (SA) node action potentials and autonomic modulation of heart rate. (A) Action potentials in the SA node at baseline, and afterβ-adrenergic stimulation. The process of slow diastolic depolarisation is mainly initiated by If, which is activated upon hyperpolarisation. HCN channels are the proteins underlying this current. When the threshold is reached, the action potential starts as a result of the opening of T-type and L-type calcium channels. Repolarisation occurs mainly due to the opening of K+currents. (B) Illustration of an SA node cell and its intracellular cyclic adenosine monophosphate (cAMP) signalling pathway. Alterations in cAMP result in regulation of HCN channel activity. β1-adrenergic receptor stimulation increases cAMP levels, as a result of G-protein coupled regulation of adenylyl cyclase (AC) activity, whereas the opposite is a result of M2-muscarinic receptor stimulation. Cyclic AMP binds to HCN channels near the amino terminus and it accelerates activation kinetics. (From Biel et al. with permission).
